# luteothin monooxygenase
KEGG ortholog K23364
Symbol: aurH
EC: 1.14.15.37

Functional classification:
* KEGG Orthology (KO) > Not Included in Pathway or Brite > Unclassified: metabolism > Enzymes with EC numbers
* Enzymes > 1. Oxidoreductases > 1.14  Acting on paired donors, with incorporation or reduction of molecular oxygen > 1.14.15  With reduced iron-sulfur protein as one donor, and incorporation of one atom of oxygen into the other donor > 1.14.15.37  luteothin monooxygenase

Cross-references:
* COG: COG2124

References:
* He J and Hertweck C. Iteration as programmed event during polyketide assembly; molecular analysis of the aureothin biosynthesis gene cluster. Chem Biol 10:1225-32 (2003) doi:10.1016/j.chembiol.2003.11.009
* He J et al. Formation of the aureothin tetrahydrofuran ring by a bifunctional cytochrome p450 monooxygenase. J Am Chem Soc 126:16742-3 (2004) doi:10.1021/ja046104h
